threo-tetrahydrobiopterin biosynthesis

Source: MetaCyc pathway diagram

Identifier: PWY-6983

Processes:
1. GTP + H2O => 7,8-dihydroneopterin 3'-triphosphate + formate + H+
   catalysed by: MtrA; GTP cyclohydrolase I (inhibited by GTP); GTP cyclohydrolase I; GTP cyclohydrolase I (inhibited by Ca2+, Mn2+, Mg2+); FolE (needs or is activated by Zn2+, K+) (inhibited by GDP, ADP, dGTP, (6R)-tetrahydrobiopterin, guanosine tetraphosphate, dTTP, UTP, phosphate, ATP)
2. 7,8-dihydroneopterin 3'-triphosphate => triphosphate + (6R)-6-pyruvoyl-5,6,7,8-tetrahydropterin + H+
   catalysed by: 6-pyruvoyl-tetrahydropterin synthase; 6-pyruvoyl tetrahydrobiopterin synthase (needs or is activated by Zn2+, Mg2+); 0628000
3. 2 NADPH + (6R)-6-pyruvoyl-5,6,7,8-tetrahydropterin + 2 H+ => (6R)-L-threo-5,6,7,8-tetrahydrobiopterin + 2 NADP+
   catalysed by: sepiapterin reductase (L-threo-7,8-dihydrobiopterin forming)
